# solute carrier family 27 (fatty acid transporter), member 2
KEGG ortholog K08746
Symbol: SLC27A2, FACVL1, FATP2
EC: 6.2.1.-, 6.2.1.3

[Pathways]
- PPAR signaling pathway (map03320)
- Peroxisome (map04146)
- Insulin resistance (map04931)

[Functional classification]
- KEGG Orthology (KO) > Brite Hierarchies > Protein families: metabolism > Lipid biosynthesis proteins
- KEGG Orthology (KO) > Brite Hierarchies > Protein families: signaling and cellular processes > Transporters
- Enzymes > 6. Ligases > 6.2  Forming carbon-sulfur bonds > 6.2.1  Acid-thiol ligases > 6.2.1.3  long-chain-fatty-acid---CoA ligase
- Lipid biosynthesis proteins > Acyl-CoA ligase > Long/very long chain acyl-CoA ligase
- Transporters > Solute carrier family (SLC) > SLC27: Fatty acid transporter

[Genes in model organisms]
- Homo sapiens (human): SLC27A2
- Mus musculus (house mouse): Slc27a2
- Rattus norvegicus (rat): Slc27a2
- Danio rerio (zebrafish): slc27a2b, zgc:158482, slc27a2a, zgc:101540

[Cross-references]
- GO: 0004467 0005324
- TC: 4.C.1.1.5

[References]
- Gimeno RE. Fatty acid transport proteins. Curr Opin Lipidol 18:271-6 (2007) doi:10.1097/MOL.0b013e3281338558
- Steinberg SJ et al. Human very-long-chain acyl-CoA synthetase: cloning, topography, and relevance to branched-chain fatty acid metabolism. Biochem Biophys Res Commun 257:615-21 (1999) doi:10.1006/bbrc.1999.0510
